MNXR175116: xenobiotic-transporting ATPase

Reaction: H(+) (MNXM1) [side 1] + ADP (MNXM40333) [side 1] + 2'''-N-Acetyl-6'''-deamino-6'''-hydroxyparomomycin II (MNXM97376) [side 2] + phosphate (MNXM9) [side 1] = ATP (MNXM3) [side 1] + 2'''-N-Acetyl-6'''-deamino-6'''-hydroxyparomomycin II (MNXM97376) [side 1] + H2O (WATER) [side 1]
Mass and charge balanced. Transport between compartments.
Compounds:
- H(+) (MNXM1; mnx:PROTON), H, charge 1, SMILES [H+]
- ADP (MNXM40333; chebi:456216), C10H12N5O10P2, charge -3, SMILES NC1=NC=NC2=C1N=CN2[C@@H]1O[C@H](COP(=O)([O-])OP(=O)([O-])[O-])[C@@H](O)[C@H]1O
- 2'''-N-Acetyl-6'''-deamino-6'''-hydroxyparomomycin II (MNXM97376; chebi:190268), C25H46N4O16, charge 0, SMILES CC(=O)N[C@H]1[C@@H](O[C@H]2[C@@H](O)[C@H](O[C@@H]3[C@@H](O)[C@H](N)C[C@H](N)[C@H]3O[C@H]3O[C@H](CO)[C@@H](O)[C@H](O)[C@H]3N)O[C@@H]2CO)O[C@H](CO)[C@@H](O)[C@@H]1O
- phosphate (MNXM9; chebi:43474), HO4P, charge -2, SMILES [H]OP(=O)([O-])[O-]
- ATP (MNXM3; chebi:30616), C10H12N5O13P3, charge -4, SMILES NC1=NC=NC2=C1N=CN2[C@@H]1O[C@H](COP(=O)([O-])OP(=O)([O-])OP(=O)([O-])[O-])[C@@H](O)[C@H]1O
- H2O (WATER; mnx:WATER), H2O, charge 0, SMILES [H]O[H]
EC numbers: 3.6.3.44 (Transferred entry: 7.6.2.2)

The same reaction in each source database:
- ModelSEED rxn18814 (xenobiotic-transporting ATPase; 3.6.3.44-RXN.ce.metaexp.CPD-14186_CPD-14186; ATP phosphohydrolase (steroid-exporting); ATP phosphohydrolase (xenobiotic-exporting); MDR protein; P-glycoprotein; PDR protein; multidrug-resistance protein; pleiotropic-drug-resistance protein; steroid-transporting ATPase): H2O [inside] + ATP [inside] + 2'''-acetyl-6'''-hydroxyparomomycin [inside] = ADP [inside] + Phosphate [inside] + H+ [inside] + 2'''-acetyl-6'''-hydroxyparomomycin [outside]
